MNXR177588: RXN-9790.c

Reaction: a [ThiI sulfur-carrier protein]-L-cysteine (MNXM12970) + ThiS-ThiF-disulfides (MNXM683606) = ThiF-Proteins (MNXM683579) + ThiS-ThiI-disulfides (MNXM683607)
Not balanced or not checked.

The same reaction in each source database:
- ModelSEED rxn25840 (RXN-9790.c): ThiF-Proteins + ThiS-ThiI-disulfides = Sulfur-Carrier-Proteins-ThiI + ThiS-ThiF-disulfides
